Ligand: Itgav+Itgb1
Organism: Mus musculus

Receptors in cell-cell communication lists:
1. Adgre5 (Adhesion G protein-coupled receptor E5): listed by CellChatDB v2; ADGRE signalling; cell-cell contact; PMID 31462748